A pathway curated in 320 organisms.

Sub-pathway: CO(2) and NH(3) from urea (allophanate route)
Step 1 of 2:
- Urea amidolyase (EC 6.3.4.6, 3.5.1.54), 2 proteins: urea + hydrogencarbonate + ATP = urea-1-carboxylate + ADP + phosphate + H(+); urea-1-carboxylate + H2O + 3 H(+) = 2 NH4(+) + 2 CO2
Step 2 of 2:
- Urea amidolyase (EC 6.3.4.6, 3.5.1.54), 2 proteins: urea + hydrogencarbonate + ATP = urea-1-carboxylate + ADP + phosphate + H(+); urea-1-carboxylate + H2O + 3 H(+) = 2 NH4(+) + 2 CO2

Sub-pathway: CO(2) and NH(3) from urea (urease route)
Step 1 of 1:
- Urease subunit gamma (EC 3.5.1.5), 270 proteins: urea + 2 H2O + H(+) = hydrogencarbonate + 2 NH4(+)
- Urease subunit beta (EC 3.5.1.5), 255 proteins: urea + 2 H2O + H(+) = hydrogencarbonate + 2 NH4(+)
- Urease subunit alpha (EC 3.5.1.5), 251 proteins: urea + 2 H2O + H(+) = hydrogencarbonate + 2 NH4(+)
- Urease (EC 3.5.1.5), 10 proteins: urea + 2 H2O + H(+) = hydrogencarbonate + 2 NH4(+)
- Urease subunit alpha 1 (EC 3.5.1.5), 8 proteins: urea + 2 H2O + H(+) = hydrogencarbonate + 2 NH4(+)
- Urease subunit alpha 2 (EC 3.5.1.5), 8 proteins: urea + 2 H2O + H(+) = hydrogencarbonate + 2 NH4(+)
- Urease subunit gamma/beta (EC 3.5.1.5), 6 proteins: urea + 2 H2O + H(+) = hydrogencarbonate + 2 NH4(+)
- Urease subunit gamma 1 (EC 3.5.1.5), 5 proteins: urea + 2 H2O + H(+) = hydrogencarbonate + 2 NH4(+)
- Urease subunit gamma 2 (EC 3.5.1.5), 5 proteins: urea + 2 H2O + H(+) = hydrogencarbonate + 2 NH4(+)
- Urease subunit beta 1 (EC 3.5.1.5), 4 proteins: urea + 2 H2O + H(+) = hydrogencarbonate + 2 NH4(+)
- Urease subunit beta 2 (EC 3.5.1.5), 4 proteins: urea + 2 H2O + H(+) = hydrogencarbonate + 2 NH4(+)
- Urease 2 (EC 3.5.1.5), 1 protein: urea + 2 H2O + H(+) = hydrogencarbonate + 2 NH4(+)

Pathway: urea degradation (nitrogen metabolism).
